Pathway figure: Analysis of Klotho, FGF23, and VEGFR2 interactions, correlation between VEGFR2 and Klotho, and KEGG‐enriched PI3K/AKT signaling pathway
Paper: Down‐Regulation of Klotho/FGF23 by Low‐Expressed VEGFR2 Inhibits the GH/IGF‐1/PI3K/AKT Signaling Pathway Inducing Intrauterine Growth Restriction in Rats. Li Zhang, et al. Am J Reprod Immunol. 2025 Aug 12;94(2). PMC12342342, F4
Candidate Homo sapiens genes, from OCR of the figure and alias matching: KL, KDR, FGF23

Caption: Analysis of Klotho, FGF23, and VEGFR2 interactions, correlation between VEGFR2 and Klotho, and KEGG‐enriched PI3K/AKT signaling pathway. (A) Interaction analysis of Klotho, FGF23, and VEGFR2. (B) Correlation analysis of VEGFR2 with Klotho. (C) KEGG‐enriched PI3K/AKT signaling pathway
